Source: MetaCyc pathway diagram

Processes:
1. (2E,6E)-farnesyl diphosphate => diphosphate + (+)-amorpha-4,11-diene
   catalysed by: amorpha-4,11-diene synthase (needs or is activated by Mg2+, Mn2+); amorpha-4,11-diene synthase (needs or is activated by Mg2+)
2. O2 + H+ + (+)-amorpha-4,11-diene + NADPH => artemisinic alcohol + H2O + NADP+
   catalysed by: amorpha-4,11-diene monooxygenase
3. NADPH + O2 + artemisinic alcohol + H+ => artemisinic aldehyde + 2 H2O + NADP+
   catalysed by: amorpha-4,11-diene monooxygenase
4. H+ + artemisinic aldehyde + NADPH => (11R)-dihydroartemisinic aldehyde + NADP+
5. NADPH + O2 + (11R)-dihydroartemisinic aldehyde => H2O + dihydroartemisinate + NADP+
   catalysed by: amorpha-4,11-diene monooxygenase
6. O2 + dihydroartemisinate => dihydroartemisinic acid hydroperoxide
7. O2 + H+ + dihydroartemisinic acid hydroperoxide => artemisinin + H2O
8. NADPH + H+ + artemisinic aldehyde + O2 => artemisinate + NADP+ + H+ + H2O
   catalysed by: amorpha-4,11-diene monooxygenase
9. artemisinate => artemisinin

Pathway name: artemisinin and arteannuin B biosynthesis

Identifier: PWY-5195
